Organism: Homo sapiens

Receptors in cell-cell communication lists:
1. CCR4 (C-C chemokine receptor type 4): listed by CellCall (via LIANA), CellChatDB (via LIANA), CellChatDB v2, CellPhoneDB (via LIANA), CellPhoneDB v5, CellTalkDB, Cellinker (via LIANA), ConnectomeDB2025, Guide to Pharmacology (via LIANA), HPMR (via LIANA), ICELLNET (via LIANA), ICELLNET v2, Kirouac 2010 (via LIANA), LIANA consensus, LRdb, NicheNet v1, NicheNet v2, OmniPath ligrecextra, Pavlicev 2017, Qiao 2014, Ramilowski 2015, connectomeDB2020, iTALK; CCL signalling; secreted signaling; KEGG: hsa04060; Signaling by Chemokines; ligand-receptor; Chemokine: CC; secreted ligand; literature supported; stimulation; cytokine; PMID 24218476, 22633458, 10540332, 10699158, 9169480, 9430724, 10488147, 10498628, 9169459, 29637711
2. ACKR1 (Atypical chemokine receptor 1): listed by CellChatDB (via LIANA), CellChatDB v2, CellPhoneDB (via LIANA), CellTalkDB, Cellinker (via LIANA), ConnectomeDB2025, ICELLNET (via LIANA), ICELLNET v2, LIANA consensus, LRdb, NicheNet v1, NicheNet v2, OmniPath ligrecextra, Pavlicev 2017, Qiao 2014, connectomeDB2020; CCL signalling; secreted signaling; Chemokine: CC; secreted ligand; predicted; PMID 26740381, 22633458, 10699158, 13679391, 15358176
3. CCR8 (C-C chemokine receptor type 8): listed by CellCall (via LIANA), CellTalkDB, Cellinker (via LIANA), ConnectomeDB2025, LIANA consensus, LRdb, NicheNet v1, NicheNet v2, OmniPath ligrecextra, Pavlicev 2017, Qiao 2014, Ramilowski 2015, connectomeDB2020, iTALK; secreted ligand; literature supported; stimulation; cytokine; PMID 10699158, 12832759, 9521068, 10910894
4. ACKR2 (Atypical chemokine receptor 2): listed by CellChatDB (via LIANA), CellChatDB v2, CellTalkDB, Cellinker (via LIANA), ConnectomeDB2025, ICELLNET (via LIANA), ICELLNET v2, LIANA consensus, LRdb, NicheNet v1, NicheNet v2, Pavlicev 2017, connectomeDB2020; CCL signalling; secreted signaling; Chemokine: CC; secreted ligand; predicted; PMID 26740381, 22633458, 10699158, 25297873
5. DARC: listed by Ramilowski 2015, iTALK; literature supported; cytokine
6. CCR5 (C-C chemokine receptor type 5): listed by CellCall (via LIANA)
7. VCAM1 (Vascular cell adhesion protein 1): listed by NicheNet v1; predicted

Ligand: CCL17
Protein name: C-C motif chemokine 17